Pathway figure: Gene network analysis of clusters 1, 2, and 4, suppressed by DA
Paper: Distinct roles of dopamine receptors in HIV latency reversal in a myeloid cell model. Liana V. Basova, et al. Front Immunol. 2026 May 28;17(NA). PMC13253437, F8
Possible Homo sapiens genes, matched automatically to the figure's text: DOCK3, HIPK2, INSYN2B, MFSD6, LYZ, CC2D2A, SQSTM1, LMNA, STK17B, BTD, CDC42EP3, ZNF516, ARHGAP24, RUNX2, SPTLC2, METTL9, TRPM2, KIAA1217, S100A10, CTSD, PRKCB, PITPNC1, ANKUB1, ANTXR2, AHNAK, ITGAL, MNDA, NEDD9, ANXA1, ATP8B4, SH3PXD2A, ZYX, DLEU7, SLC5A3, APBB1IP, PTPRC, SLA, SERPINB2, BNIP3L, ID2, PPARG, MGAM, CD36, PGD, ANXA2, S100A4, ITPR2, GPNMB, MAML2, LGALS1, SAT1, TYROBP, SRGN, ITGA6, CAV3, HCK, CPVL, SLC6A6, TBC1D8, FABP4, EMP3, RNASE3, FBXL13, ARHGAP26, LPXN, TPSAB1, SUCNR1, DNAH11, KYNU, CALR, S100A8, ZC3H3, F3

Caption: Gene network analysis of clusters 1, 2, and 4, suppressed by DA. Gene network visualization of (A) cluster 1, (B) cluster 2, and (C) cluster 4, all expressed by Ctr, PD168077, and SKF38393 but not by DA. Nodes represent genes expressed in assigned clusters. Shades of red indicate levels of upregulation and shades of blue represent downregulation (−2.5- to 2.5-fold). Square shapes indicate significance (p < 0.05). Genes are connected based on pathway (light red connectors), genetic interactions (green connectors), co-expression (pink connectors), and physical interactions (blue connectors)
